Organism: Burkholderia cenocepacia (strain ATCC BAA-245 / DSM 16553 / LMG 16656 / NCTC 13227 / J2315 / CF5610) (Burkholderia cepacia (strain J2315))

Member: Phosphatidylglycerol--prolipoprotein diacylglyceryl transferase, gene lgt (BceJ2315_26090), UniProt B4E8G3, EC 2.5.1.145
  L-cysteinyl-[prolipoprotein] + a 1,2-diacyl-sn-glycero-3-phospho-(1'-sn-glycerol) = an S-1,2-diacyl-sn-glyceryl-L-cysteinyl-[prolipoprotein] + sn-glycerol 1-phosphate + H(+) [RHEA:56712]
  Location: Cell inner membrane; Multi-pass membrane protein
  Evidence for the pathway: by sequence model

Pathway: lipoprotein biosynthesis (diacylglyceryl transfer) (protein modification) in Burkholderia cenocepacia (strain ATCC BAA-245 / DSM 16553 / LMG 16656 / NCTC 13227 / J2315 / CF5610) (Burkholderia cepacia (strain J2315)).
